Lidamidine hydrochloride (USAN)
KEGG drug D02407

## Properties
* Formula: C11H16N4O. HCl
* Exact mass: 256.1091
* Mol weight: 256.73

## Efficacy
* Antiperistaltic

## Targets
* ADRA2

## Pathways of the targets
* Neuroactive ligand-receptor interaction (hsa04080)

## Classification
* Target-based classification of drugs > G Protein-coupled receptors > Rhodopsin family > Adrenaline > ADRA2

## Comment
* Chemical structure group: DG02870

## Cross-references
* CAS: 65009-35-0
* PubChem: 7849465
* LigandBox: D02407
* J-GLOBAL: J290.174I
